25S rRNA (adenine(645)-N(1))-methyltransferase
Rhea reaction RHEA:43792

Enzyme classification: EC 2.1.1.287, 25S rRNA (adenine(645)-N(1))-methyltransferase
Equation: adenosine(645) in 25S rRNA + S-adenosyl-L-methionine = N(1)-methyladenosine(645) in 25S rRNA + S-adenosyl-L-homocysteine + H(+)
Participants:
- adenosine(645) in 25S rRNA: GENERIC:10695; reactive part AMP residue (CHEBI:74411, position 645)
- S-adenosyl-L-methionine [S-adenosyl-L-methionine zwitterion]: CHEBI:59789; formula C15H23N6O5S, charge 1; SMILES C[S+](CC[C@H]([NH3+])C(=O)[O-])C[C@H]1O[C@@H](n2cnc3c(N)ncnc32)[C@H](O)[C@@H]1O
- N(1)-methyladenosine(645) in 25S rRNA: GENERIC:10696; reactive part N(1)-methyladenosine 5'-phosphate residue (CHEBI:74491, position 645)
- S-adenosyl-L-homocysteine [S-adenosyl-L-homocysteine zwitterion]: CHEBI:57856; formula C14H20N6O5S, charge 0; SMILES Nc1ncnc2c1ncn2[C@@H]1O[C@H](CSCC[C@H]([NH3+])C(=O)[O-])[C@@H](O)[C@H]1O
- H(+) [hydron]: CHEBI:15378; formula H, charge 1; SMILES [H+]
Reaction SMILES (left to right): *O[C@H]1[C@@H](O)[C@H](N2C=NC3=C2N=CN=C3N)O[C@@H]1COP(*)(=O)[O-].C[S+](CC[C@H]([NH3+])C(=O)[O-])C[C@H]1O[C@@H](N2C=NC3=C2N=CN=C3N)[C@H](O)[C@@H]1O>>*O[C@H]1[C@@H](O)[C@H](N2C=NC3=C2N=CN(C)C3=N)O[C@@H]1COP(*)(=O)[O-].NC1=NC=NC2=C1N=CN2[C@@H]1O[C@H](CSCC[C@H]([NH3+])C(=O)[O-])[C@@H](O)[C@H]1O.[H+]
Status: approved, chemically balanced.
Gene Ontology function: GO:0106142 rRNA (adenine-N1-)-methyltransferase activity
Cross-references: MetaCyc RXN-14550; KEGG R10497

Enzymes curated in Swiss-Prot (2 proteins, 2 organisms):
- Saccharomyces cerevisiae (strain ATCC 204508 / S288c) (Baker's yeast): RRP8, 25S rRNA (adenine(645)-N(1))-methyltransferase (P38961; experimental; PMID:23180764)
- Schizosaccharomyces pombe (strain 972 / ATCC 24843) (Fission yeast): rrp8, 25S rRNA (adenine(645)-N(1))-methyltransferase (Q10257)

Literature: PMID:23180764
